A drug

[Properties]
Formula: C2H4O
Exact mass: 44.0262
Mol weight: 44.05

[Efficacy]
Disinfectant

The drug described above: Ethylene oxide
KEGG drug D03474

[Classification]
Therapeutic category of drugs in Japan > 7  Agents not mainly for therapeutic purpose > 73  Public health agents > 732  Germicides and disinfectants > 7329  Others
Classification of Japanese OTC drugs > Agents for sanitation > 81 Disinfectants
Risk category of Japanese OTC drugs > Second-class OTC drugs > Not used for human > Disinfectants

[Comment]
Same as: C06548
Therapeutic category: 7329
Product: D03474<JP>

[Cross-references]
CAS: 75-21-8
PubChem: 47205842
ChEBI: 27561
LigandBox: D03474
J-GLOBAL: J1.942I
